# CCDC186
Organism: Homo sapiens
Identifier: Q7Z3E2
Protein name: Coiled-coil domain-containing protein 186

Regulation collected from pathway and interaction resources:
- AR (Androgen receptor) regulates transcription of CCDC186 [HTRIdb; PMID 20610535]
- Binding partners, no direction known: PLEKHA5 [SPIKE; PMID 20936779]

Intercellular roles and location: intracellular